Dieldrin
Tribolium castaneum, Comparative Toxicogenomics Database, MeSH D004026

Interactions in context:
- RDL gene mutant form results in decreased susceptibility to Dieldrin (PMID 10198127, 9087552)
